Regulon: IscR regulon
Species: Dorea formicigenerans ATCC 27755
Database: RegPrecise 3
Biological process: Iron-sulfur cluster biogenesis
Effector: Iron-sulfur cluster redox state
Regulator family: Rrf2
Regulator locus tag: DORFOR_01426
Regulog: IscR - Clostridia-3
Regulator type: Transcription factor
Regulation mode: repressor
Size: 4 genes in 1 operons
Method: comparative genomics reconstruction; positions are relative to the first gene's start codon

Regulated operons:
- iscR-iscS-iscU-trmU. Site: TAAATCCCCAGTATTTTGCTAGGGATTGG at -37 (score 4.7). Genes: iscR (DORFOR_01426): Iron-sulfur cluster assembly transcription factor IscR; iscS (DORFOR_01427): Cysteine desulfurase (EC 2.8.1.7); iscU (DORFOR_01428): Iron-sulfur cluster assembly scaffold protein IscU/NifU-like; trmU (DORFOR_01429): tRNA (5-methylaminomethyl-2-thiouridylate)-methyltransferase (EC 2.1.1.61).
